MNXR150729: artemisinic-aldehyde,[reduced NADPH---hemoprotein reductase]:oxygen 12-oxidoreductase

Reaction: (+)-artemisinate + [Oxidized NADPH---hemoprotein reductase] + H2O = [Reduced NADPH---hemoprotein reductase] + O2 + (+)-artemisinic aldehyde
Not balanced or not checked.
Compounds:
- (+)-artemisinate (MNXM13415; chebi:64782), C15H21O2, charge -1, SMILES C=C(C(=O)[O-])[C@@H]1CC[C@@H](C)[C@@H]2CCC(C)=C[C@@H]21
- [Oxidized NADPH---hemoprotein reductase] (MNXM729103; keggC:C03161)
- H2O (WATER; mnx:WATER), H2O, charge 0, SMILES [H]O[H]
- [Reduced NADPH---hemoprotein reductase] (MNXM728239; keggC:C03024)
- O2 (MNXM735438; chebi:15379), O2, charge 0, SMILES O=O
- (+)-artemisinic aldehyde (MNXM8320; chebi:64688), C15H22O, charge 0, SMILES C=C(C=O)[C@@H]1CC[C@@H](C)[C@@H]2CCC(C)=C[C@@H]21
EC numbers: 1.14.14.114 (amorpha-4,11-diene 12 monooxygenase)

The same reaction in each source database:
- KEGG R10025 (artemisinic-aldehyde,[reduced NADPH---hemoprotein reductase]:oxygen 12-oxidoreductase): Artemisinic aldehyde + Oxygen + [Reduced NADPH---hemoprotein reductase] <=> Artemisinate + [Oxidized NADPH---hemoprotein reductase] + H2O
